7-cyano-7-deazaguanine biosynthesis in Rickettsia peacockii (strain Rustic)

Class: Purine metabolism

Member: 7-cyano-7-deazaguanine synthase, gene queC (RPR_06620), UniProt C4K2L7, EC 6.3.4.20
  7-carboxy-7-carbaguanine + NH4(+) + 2 ATP => 7-cyano-7-carbaguanine + 2 AMP + 2 diphosphate + 2 H(+) [RHEA:27982]
  7-carboxy-7-carbaguanine + ATP + H(+) => 7-carboxyadenylyl-7-carbaguanine + diphosphate [RHEA:85175]
  7-carboxyadenylyl-7-carbaguanine + NH4(+) => 7-amido-7-carbaguanine + AMP + 2 H(+) [RHEA:85179]
  7-amido-7-carbaguanine + ATP => 7-iminomethyladenylyl-7-carbaguanine + diphosphate [RHEA:85183]
  7-iminomethyladenylyl-7-carbaguanine => 7-cyano-7-carbaguanine + AMP + H(+) [RHEA:85187]
  Cofactors: Zn(2+)
  Function: Catalyzes the ATP-dependent conversion of 7-carboxy-7-deazaguanine (CDG) to 7-cyano-7-deazaguanine (preQ(0)).
  Evidence for the pathway: by sequence model
